Target therapies for ligand-dependent tumors
Not All Wnt Activation Is Equal: Ligand-Dependent versus Ligand-Independent Wnt Activation in Colorectal Cancer. Sam O. Kleeman, et al. Cancers (Basel). 2020 Nov;12(11):3355. PMC7697568, F3

Target therapies for ligand-dependent tumors. All ligand-dependent tumors require Wnt ligands for pathway activation and so are sensitive to porcupine inhibitors that impair Wnt ligand activation. RSPO3 overexpression can be antagonized by anti-RSPO3 antibodies. Ligand-dependent GSK3 inhibition results in reduced proteasomal degradation to generate amino acids such as asparagine, making tumor cells sensitive to asparagine depletion with asparaginase treatment. Ligand-dependent tumors are characterized by AXIN2 repression which can be antagonized with licensed demethylating agents such as azacitidine.

Candidate Homo sapiens genes, from OCR of the figure and alias matching: LGR4, LGR5, LRP6, LRP5, RNF43, APC
